Oxidative phosphorylation in Theileria annulata

Class: Energy metabolism

Member: Cytochrome c oxidase subunit 1, gene MT-CO1, UniProt Q4UJ69, EC 7.1.1.9
  4 Fe(II)-[cytochrome c] + O2 + 8 H(+)(in) => 4 Fe(III)-[cytochrome c] + 2 H2O + 4 H(+)(out) [RHEA:11436]
  Cofactors: heme, Cu cation
  Location: Mitochondrion inner membrane; Multi-pass membrane protein
  Evidence for the pathway: by similarity
